Pathway: UDP-N-acetyl-alpha-D-glucosamine biosynthesis
Organism: Yersinia pestis bv. Antiqua (strain Antiqua)

Class: Nucleotide-sugar biosynthesis

Sub-pathway: N-acetyl-alpha-D-glucosamine 1-phosphate from alpha-D-glucosamine 6-phosphate (route II)
Step 2 of 2: Bifunctional protein GlmU, gene glmU (YPA_4164), UniProt Q1C097, EC 2.7.7.23, 2.3.1.157
  alpha-D-glucosamine 1-phosphate + acetyl-CoA = N-acetyl-alpha-D-glucosamine 1-phosphate + CoA + H(+) [RHEA:13725]
  N-acetyl-alpha-D-glucosamine 1-phosphate + UTP + H(+) = UDP-N-acetyl-alpha-D-glucosamine + diphosphate [RHEA:13509]
  Cofactors: Mg(2+)
  Location: Cytoplasm
  Evidence for the pathway: by sequence model

Sub-pathway: UDP-N-acetyl-alpha-D-glucosamine from N-acetyl-alpha-D-glucosamine 1-phosphate
Step 1 of 1: Bifunctional protein GlmU, gene glmU (YPA_4164), UniProt Q1C097, EC 2.7.7.23, 2.3.1.157
  alpha-D-glucosamine 1-phosphate + acetyl-CoA = N-acetyl-alpha-D-glucosamine 1-phosphate + CoA + H(+) [RHEA:13725]
  N-acetyl-alpha-D-glucosamine 1-phosphate + UTP + H(+) = UDP-N-acetyl-alpha-D-glucosamine + diphosphate [RHEA:13509]
  Cofactors: Mg(2+)
  Location: Cytoplasm
  Evidence for the pathway: by sequence model
